Nitric oxide synthesis
Pain Modulation by Nitric Oxide in the Spinal Cord. Marco Aurélio M. Freire, et al. Front Neurosci. 2009 Sep;3(2):175-181. PMC2751623, F1

Nitric oxide synthesis. Diagram showing the synthetic pathway responsible for nitric oxide (NO) production from arginine and O2 and catalyzed by the enzyme nitric oxide synthase (NOS). Cofactors include reduced nicotinamide adenine dinucleotide phosphate (NADPH), tetrahydrobiopterin (BH4), flavin mononucleotide (FMN), and flavin adenine dinucleotide (FAD). Synthesis of NO can be pharmacologically abolished by the action of the N-omega-nitro-L-arginine methyl ester (L-NAME), an inhibitor of both nNOS and eNOS. Abbreviations: Ca+2/CaM: Calcium/calmodulin; cGMP: cyclic guanosine monophosphate; GC: guanylate cyclase; PKG: protein kinase G.
